Ksr1 (MGI:MGI:105051)
GO-CAM causal activity model. Organism: Mus musculus.

Annotated activities:
- Ksr1 has MAP kinase scaffold activity [PMID 19560418]
- Ksr1 acts causally upstream of or within positive regulation of MAPK cascade [PMID 19560418]
- Ksr1 has protein binding [PMID 22572157]
Other statements:
- Ksr1 (located in endoplasmic reticulum) [PMID 22572157]
- Ksr1 (located in membrane) [PMID 22572157]
- Ksr1 (part of protein-containing complex) [PMID 22572157]